Pathway figure: The fold changes of genes in the fatty acid synthesis pathway
Paper: Time-Series Analyses of Transcriptomes and Proteomes Reveal Molecular Networks Underlying Oil Accumulation in Canola. Huafang Wan, et al. Front Plant Sci. 2016;7:2007. PMC5222877, F6
Text mining of the figure suggests these Homo sapiens genes: BCL2A1, PIKFYVE, CBX1

Caption: The fold changes of genes in the fatty acid synthesis pathway. The red color indicates up-regulation while green denotes down-regulation. The blue represents relevant other pathways. The tiny blue circle represents compounds that are a collection of small molecules, biopolymers, and other chemical substances that are relevant to biological systems.
